EC 1.1.1.2, alcohol dehydrogenase (NADP+) (SABIO-RK enzyme)
Other names: alcohol:NADP+ oxidoreductase; aldehyde reductase (NADPH2); NADP-alcohol dehydrogenase; NADP+-aldehyde reductase; NADP+-dependent aldehyde reductase; NADPH-aldehyde reductase; NADPH-dependent aldehyde reductase; nonspecific succinic semialdehyde reductase; ALR 1; low-Km aldehyde reductase; high-Km aldehyde reductase; alcohol dehydrogenase (NADP)
Class: Oxidoreductases > Acting on the CH-OH group of donors > With NAD(+) or NADP(+) as acceptor

Reactions measured:
- Ethanol + NADP+ <-> H+ + NADPH + Acetaldehyde
- NADP+ + Primary alcohol <-> H+ + NADPH + Aldehyde
- NADP+ + Glycerol <-> H+ + NADPH + D-Glyceraldehyde
- NADP+ + 6-Hydroxyhexanoate <-> H+ + NADPH + 6-Oxohexanoate
- NADP+ + trans-1,2-Dihydrobenzene-1,2-diol <-> H+ + NADPH + Catechol
- NAD+ + Glycerol <-> NADH + H+ + D-Glyceraldehyde
- NADP+ + Glycerol <-> H+ + NADPH + Dihydroxyacetone
- H+ + NADPH + D-Galactose <-> NADP+ + Galactitol
- NADP+ + Xylitol <-> H+ + NADPH + D-Xylose
- NADP+ + L-Gulonate <-> H+ + NADPH + D-Glucuronate
- NAD+ + 4-Hydroxybutanoate <-> NADH + H+ + Succinate semialdehyde
- NADP+ + L-Arabitol <-> H+ + NADPH + L-Arabinose
- NADP+ + D-Sorbitol <-> H+ + NADPH + alpha-D-Glucose
- NADP+ + Testosterone <-> H+ + NADPH + Androst-4-ene-3,17-dione
- NADP+ + (R)-Mevalonate <-> H+ + NADPH + Mevaldate
- NAD+ + 1-Propanol <-> NADH + H+ + Propanal
- NADP+ + 5alpha-Androstane-3alpha-ol-17-one <-> H+ + NADPH + 5alpha-Androstane-3,17-dione
- H+ + NADPH + Methylglyoxal <-> NADP+ + Hydroxyacetone
- NADP+ + Indole-3-ethanol <-> H+ + NADPH + Indole-3-acetaldehyde
- H+ + NADPH + Cinnamaldehyde <-> NADP+ + Cinnamyl alcohol
- NADP+ + L-Gulono-1,4-lactone <-> H+ + NADPH + D-Glucurono-3,6-lactone
- NADH + H+ + Butanal <-> NAD+ + 1-Butanol
- H+ + NADPH + Butanal <-> NADP+ + 1-Butanol
- NADP+ + sn-Glycerol 1-phosphate <-> Glycerone phosphate + H+ + NADPH
- NAD+ + 3-Methylbutanol <-> NADH + H+ + 3-Methylbutanal
- NADP+ + 3-Methylbutanol <-> H+ + NADPH + 3-Methylbutanal
- NADP+ + Alcohol <-> H+ + NADPH + (+)-Camphorquinone
- H+ + NADPH + 4-Cyanobenzaldehyde <-> NADP+ + 4-Cyanobenzyl alcohol
- H+ + NADPH + 4-Carboxybenzaldehyde <-> NADP+ + 4-Carboxybenzyl alcohol
- H+ + NADPH + 3-Pyridinecarboxaldehyde <-> NADP+ + 3-Pyridinemethanol
- NADP+ + Acenaphthen-1-ol <-> H+ + NADPH + 1-Acenaphthenone
- H+ + NADPH + Benzaldehyde <-> NADP+ + Benzyl alcohol
- H+ + NADPH + Glyceraldehyde <-> NADP+ + Glycerol
- H+ + NADPH + D-Ribose <-> NADP+ + Ribitol
- H+ + NADPH + Glycolaldehyde <-> NADP+ + Glycol
- H+ + NADPH + m-Nitrobenzaldehyde <-> NADP+ + m-Nitrobenzyl alcohol
- H+ + NADPH + Octadecanal <-> NADP+ + Stearyl alcohol
- H+ + NADPH + o-Nitrobenzaldehyde <-> NADP+ + o-Nitrobenzyl alcohol
- H+ + NADPH + p-Nitrobenzaldehyde <-> NADP+ + p-Nitrobenzyl alcohol
- NADH + H+ + Glyceraldehyde <-> NAD+ + Glycerol
- H+ + NADPH + Propanal <-> NADP+ + 1-Propanol
- H+ + NADPH + Pyridine-3-aldehyde <-> NADP+ + 3-Pyridinemethanol
- H+ + NADPH + Glucose <-> NADP+ + Sorbitol
- H+ + NADPH + 3-Chlorobenzaldehyde <-> NADP+ + 3-Chlorobenzyl alcohol
- H+ + NADPH + 3-Methoxybenzaldehyde <-> NADP+ + 3-Methoxybenzyl alcohol
- H+ + NADPH + 4-Hydroxyphenylacetaldehyde <-> NADP+ + 4-Hydroxyphenylethanol
- H+ + NADPH + 4-Hydroxyphenylglycolaldehyde <-> NADP+ + 4-Hydroxyphenylethyl alcohol
- H+ + NADPH + 4-Methoxybenzaldehyde <-> NADP+ + 4-Methoxybenzyl alcohol
- H+ + NADPH + 4-Tolualdehyde <-> NADP+ + Toluene
- NAD+ + 1-Pentanol <-> NADH + H+ + 1-Pentanal
- NAD+ + 1-Hexanol <-> NADH + H+ + Hexanal
- H+ + NADPH + 9,10-Phenanthroquinone <-> NADP+ + Phenanthrene-9,10-diol
- H+ + NADPH + 2-Deoxy-D-glucose <-> NADP+ + 2-Deoxy-D-sorbitol
- H+ + NADPH + 1-Pentanal <-> NADP+ + 1-Pentanol
- H+ + NADPH + Hexanal <-> NADP+ + 1-Hexanol
- H+ + NADPH + 2-Butanone <-> NADP+ + 2-Butanol
- H+ + NADPH + 4-Nitroacetophenone <-> NADP+ + 1-(4-Nitrophenyl)ethanol
- H+ + NADPH + 5alpha-Androstane-17beta-ol-3-one <-> NADP+ + 5alpha-Androstane-3alpha,17beta-diol
- H+ + NADPH + Cyclohexanone <-> NADP+ + Cyclohexanol
- H+ + NADPH + Dimethylglyoxal <-> NADP+ + Acetoin
- NADH + H+ + Pyridine-4-aldehyde <-> NAD+ + 4-Pyridinemethanol
- H+ + NADPH + 2-Nitrobenzaldehyde <-> NADP+ + 2-Nitrobenzyl alcohol
- NADP+ + Lactaldehyde <-> H+ + NADPH + Methylglyoxal
- H+ + NADPH + 13-cis-Retinal <-> NADP+ + 13-cis-Retinol
- NADPH + Benzalacetone <-> Unknown + NADP+
- H+ + NADPH + all-trans-Retinal <-> NADP+ + Retinol
- H+ + NADPH + D-Galacturonate <-> NADP+ + L-Galactonate
- H+ + NADPH + Phenylglyoxal <-> NADP+ + 2-Hydroxyacetophenone
- H+ + NADPH + Ethyl 3-oxobutanoate <-> NADP+ + Ethyl 3-hydroxybutanoate
- H+ + NADPH + L-Glyceraldehyde <-> NADP+ + Glycerol
- H+ + NADPH + Cyclohexan-1,2-dione <-> NADP+ + 2-Hydroxycyclohexanone
- H+ + NADPH + Dodecanal <-> NADP+ + 1-Dodecanol
- NADP+ + trans-2-Hexenol <-> H+ + NADPH + trans-2-Hexenal
- H+ + NADPH + Heptanal <-> NADP+ + Heptanol
- NADH + H+ + 2-Methylbutanal <-> NAD+ + 2-Methylbutanol
- NADH + H+ + Heptanal <-> NAD+ + Heptanol
- H+ + NADPH + 2-Methylbutanal <-> NADP+ + 2-Methylbutanol
- H+ + NADPH + D-Lactaldehyde <-> NADP+ + 1,2-Propanediol
- H+ + NADPH + Hydroxyacetone <-> NADP+ + 1,2-Propanediol
- H+ + NADPH + Glyceraldehyde 3-phosphate <-> NADP+ + sn-Glycerol 3-phosphate
- NADP+ + (S)-4-Phenyl-2-butanol <-> H+ + NADPH + Benzylacetone
- H+ + NADPH + Phenylacetone <-> NADP+ + (S)-1-Phenyl-2-propanol
- H+ + NADPH + Succinate semialdehyde <-> NADP+ + 4-Hydroxybutanoate
- H+ + NADPH + 2-Chlorobenzaldehyde <-> NADP+ + 2-Chlorobenzyl alcohol
- H+ + NADPH + 4-Chlorobenzaldehyde <-> NADP+ + p-Chlorobenzyl alcohol
- H+ + NADPH + 1-Octanal <-> NADP+ + 1-Octanol
- H+ + NADPH + Pyridine-2-aldehyde <-> NADP+ + 2-Pyridinylmethanol
- H+ + NADPH + 2-Carboxybenzaldehyde <-> NADP+ + 2-(Hydroxymethyl)benzoic acid
- H+ + NADPH + Pyridine-4-aldehyde <-> NADP+ + 4-Pyridinemethanol
- H+ + NADPH + 1,2-Naphthoquinone <-> NADP+ + Naphthalene-1,2-diol
- H+ + NADPH + Isatin <-> NADP+ + 2,3-Dihydroxyindole
- H+ + NADPH + 16-Ketoestrone <-> NADP+ + 16-Hydroxyestrone
- H+ + NADPH + 16-Hexadecanal <-> NADP+ + 1-Hexadecanol
- H+ + NADPH + N,N-Dimethyl-4-nitrosoaniline <-> NADP+ + N,N-Dimethyl-1,4-phenylenediamine
- H+ + NADPH + N,N-Diethyl-4-nitrosoaniline <-> NADP+ + N,N-Diethyl-p-phenylenediamine
- NADP+ + p-Nitrosophenol <-> H+ + NADPH + p-Nitrosocyclohexa-2,5-dien-1-one
- H+ + NADPH + 4-Nitroso-N-phenylaniline <-> NADP+ + 4-Aminodiphenylamine
- H+ + NADPH + p-Nitroso-N-dimethylaniline <-> NADP+ + N,N-Dimethyl-1,4-phenylenediamine
- NADP+ + 5alpha-Androstane-17beta-ol-3-one <-> H+ + NADPH + 5alpha-Androstane-3,17-dione
- H+ + NADPH + Aflatoxin B1 dihydrodiol <-> NADP+ + Aflatoxin B1 dialcohol
- H+ + NADPH + 3-Oxopropanoate <-> NADP+ + 3-Hydroxypropanoate
- NADP+ + (R)-2-Butanol <-> H+ + NADPH + 2-Butanone
- NADH + H+ + Methyl acetoacetate <-> NAD+ + Methyl 3-hydroxybutanoate
- NADH + H+ + Acetone <-> NAD+ + 2-Propanol
- H+ + NADPH + Methyl acetoacetate <-> NADP+ + Methyl 3-hydroxybutanoate
- H+ + NADPH + Acetone <-> NADP+ + 2-Propanol
- 2 H+ + 2 NADPH + Camphorquinone <-> 2 NADP+ + 1,7,7-trimethylbicyclo[2.2.1]heptane-2,3-diol
- H+ + NADPH + 4-Hydroxybenzaldehyde <-> NADP+ + p-Hydroxybenzyl alcohol
- NADP+ + Coniferyl alcohol <-> H+ + NADPH + Coniferaldehyde
- NADPH + Crotonaldehyde <-> NADP+ + 2-Buten-1-ol
- H+ + NADPH + Adriamycin <-> NADP+ + Doxorubicinol
- NADP+ + 5beta-Androstane-17beta-ol-3-one <-> H+ + NADPH + 5beta-Androstane-3,17-dione
- NAD+ + Isobutanol <-> NADH + H+ + 2-Methylpropanal